Target: TRIO
Organism: Homo sapiens
Identifier: O75962
Protein name: Triple functional domain protein

Regulation collected from pathway and interaction resources:
1. RAC1 (Ras-related C3 botulinum toxin substrate 1) activates TRIO [Adhesome, BioGRID, DIP, HINT, HPRD; PMID 10798395, 10847683, 11595749, 8643598, 9464532, 21422296, 17391702, 32203420, 35779635]
2. RHOA (Transforming protein RhoA) activates TRIO [Adhesome, HPRD; PMID 10948190, 9464532]
3. FYN (Tyrosine-protein kinase Fyn) activates TRIO [SIGNOR; PMID 23230270]
4. PTK2 (Focal adhesion kinase 1) activates TRIO [Adhesome, HPRD, HPRD-phos, PhosphoPoint, PhosphoSite, SIGNOR, Wang, iPTMnet, phosphoELM; PMID 12551902]
5. Signalling regulators without a cited paper, each activates TRIO: DCC, GNA12, GNA13, GNAQ, GNB1, GNGT1, LPAR3, NCK1, NTN1, PAK1, PPP1R14A [Wang]
6. EGR1 (Early growth response protein 1) regulates transcription of TRIO [PAZAR, ReMap, DoRothEA confidence B; PMID 20690147]
7. FOXP3 (Forkhead box protein P3) regulates transcription of TRIO [HTRIdb; PMID 20554955]
8. Phosphorylation at Tyr2681 by FYN [SIGNOR; PMID 23230270]
9. Phosphorylation at Tyr2796 by PTK2 [HPRD, KEA, PhosphoSite, SIGNOR, phosphoELM; PMID 12551902]
10. Binding partners, no direction known: TRIO [DIP, HINT; PMID 21422296, 30783010]

Intercellular roles and location: intracellular, receptor